Organism: Pseudomonas aeruginosa PAO1
Location: Cytoplasmic Membrane
General function: amino acid transport

## Gene Ontology
Component: membrane
Process: amino acid transport

Protein: hypothetical protein (PA2710)